Organism: Arabidopsis thaliana
Source: AraCyc 15.0

Reaction steps:
1. 3-phospho-D-glycerate + NAD+ <=> H+ + 3-phospho-hydroxypyruvate + NADH (EC 1.1.1.95)
   enzyme: phosphoglycerate dehydrogenase, encoded by AT4G34200.1, AT3G19480.1; evidence: computational
   enzyme: 3-phosphoglycerate dehydrogenase, encoded by AT1G17745.2; Km 3-phospho-hydroxypyruvate 350 µM, NADH 120 µM, NAD+ 10 µM, 3-phospho-D-glycerate 1190 µM; evidence: experimental, PMID 9867856. Note: 3-phosphoglycerate dehydrogenase (PGDH) is encoded by a single copy gene in Arabidopsis. The identity of the cDNA clone was confirmed by functional complementation of an E. coli auxotrophic mutant lacking the PGDH locus. Like the enzymes from spinach and mammals, the Arabidopsis enzyme is not feedback inhibited by serine, whereas the pea and E. coli enzymes were reported to be inhibited by serine. In-vitro assay indicated the Arabidopsis PGDH has much lower activity in the physiological direction of oxidizing 3PGA to 3PHP than the opposite direction of reducing 3PHP to 3PGA.
2. 3-phospho-hydroxypyruvate + L-glutamate => 3-phospho-L-serine + 2-oxoglutarate (EC 2.6.1.52)
   enzyme: phosphoserine aminotransferase, encoded by AT4G35630.1; Km 3-phospho-hydroxypyruvate 5000 µM, L-glutamate 70 µM; evidence: experimental, PMID 9881164
   enzyme: phosphoserine transaminase, encoded by AT2G17630.1; evidence: computational
3. 3-phospho-L-serine + H2O => L-serine + phosphate (EC 3.1.3.3)
   enzyme: 3-phosphoserine phosphatase, encoded by AT1G18640.2; inhibited by L-serine; Km 3-phospho-L-serine 3500 µM; evidence: experimental, PMID 10196182. Note: A 3-phosphoserine phosphatase (PSP) cDNA was cloned from Arabidopsis by functional complementation of an E. coli auxotrophic mutant lacking the PSP locus. The enzyme is encoded by a single copy gene in Arabidopsis. In vitro assay showed that the enzyme activity was reduced, rather than completely inhibited, by serine. Serine at the concentration of 10 mM reduced the enzyme activity to 40%.

Genes (6): EDA9, PGDH, AT3G19480, PSAT, AT2G17630, PSP

This is the pathway L-serine biosynthesis

Identifier: SERSYN-PWY
Pathway class: L-serine Biosynthesis
Linked pathways: L-serine -> L-tryptophan biosynthesis -> glycine biosynthesis -> L-cysteine biosynthesis I; 3-phospho-D-glycerate -> glycolysis I (from glucose 6-phosphate)
Evidence: experimental
References: PMID 11354602

Summary:
Serine biosynthesis in plants proceeds by two pathways, the so called phosphorylated pathway and the glycolate pathway. In the phosphorylated pathway (depicted here), serine is derived from 3-phosphoglycerate, an intermediate of glycolysis. This pathway also operates in bacteria, yeast, and animals. In the glycolate pathway, which is part of photorespiration (photorespiration), serine is derived from glycolate via glycine. The glycolate pathway dominates in the photosynthetic tissues. Most of the serine produced in this pathway continues with the photorespiration pathway and is returned to Calvin cycle via hydroxypyruvate and glycerate. The phosphorylated pathway is thought to contribute to serine biosynthesis in the dark and in non-photosynthetic tissues. Genes of the phosphorylated pathway are upregulated by high salinity, flood and cold. It indicates that the phosphorylated pathway is also important in supplying serine under environmental stresses.
